pinitol biosynthesis II

Organisms with evidence: Trifolium incarnatum
Source: PlantCyc 17.0

Identifier: PWY-6739
Pathway class: Pinitol Biosynthesis
Expected taxonomic range: Viridiplantae
References: PMID 4389340, 1600940

Summary:
Pinitol is a methylated cyclic sugar alcohol (cyclitol). It has been found in bacteria, fungi, algae and plants. It plays an important role in osmoregulation and osmoprotection. In the salt-tolerant plant M. crystallinum (common ice plant), pinitol can accumulate up to 70% of total soluble carbohydrate, or 10% of plant dry weight under water stress conditions. In salt-tolerant plants pinitol was found located in the cytosol and chloroplast. In angiosperms, pinitol biosynthesis proceeds via ononitol (1D-4-O-methyl myo-inositol) [PMID 1600940], whereas in gymnosperms, it proceeds via sequoyitol (1D-5-O-methyl myo-inositol). Epimerization of sequoyitol to pinitol proceeds via a keto intermediate, D-5-O-methyl-2,3,5/4,6-pentahydroxycyclohexanone. The conversion of sequoyitol to the keto intermediate was catalyzed by a NAD-specific dehydrogenase activity, whereas the conversion of the keto to pinitol was catalyzed by a NADP-dependent dehydrogenase activity. In Trifolium incarnatum, both enzyme activities were detected in a partially purified protein fraction from leaves, however the authors were not able to distinguish between the possibilities of the two activities being reside in one protein or in two proteins [PMID 4389340].

Reaction steps:
1. S-adenosyl-L-methionine + myo-inositol => H+ + S-adenosyl-L-homocysteine + sequoyitol (EC 2.1.1; RXN-12209)
   no enzyme is linked to this step in the database
2. sequoyitol + NAD+ <=> H+ + 2D-5-O-methyl-2,3,5/4,6-pentahydroxycyclohexanone + NADH (EC 1.1.1.143; SEQUOYITOL-DEHYDROGENASE-RXN)
   enzyme: sequoyitol dehydrogenase [Trifolium incarnatum], gene not recorded; activated by glutathione, L-cysteine, L-dithiothreitol; inhibited by p-chloromercuribenzoate, iodoacetate; evidence: PMID 4389340. Note: Epimerization of sequoyitol to pinitol proceeds via a keto intermediate, D-5-O-methyl-2,3,5/4,6-pentahydroxycyclohexanone. The conversion of sequoyitol to the keto intermediate was catalyzed by a NAD-specific dehydrogenase activity, whereas the conversion of the keto to pinitol was catalyzed by a NADP-dependent dehydrogenase activity. In Trifolium incarnatum, both enzyme activities were detected in a partially purified protein fraction from leaves, however the authors were not able to distinguish between the possibilities of the two activities being reside in one protein or in two proteins.
3. 2D-5-O-methyl-2,3,5/4,6-pentahydroxycyclohexanone + NADPH + H+ <=> D-pinitol + NADP+ (EC 1.1.1.142; D-PINITOL-DEHYDROGENASE-RXN)
   enzyme: D-pinitol dehydrogenase [Trifolium incarnatum], gene not recorded; evidence: PMID 4389340. Note: Epimerization of sequoyitol to pinitol proceeds via a keto intermediate, D-5-O-methyl-2,3,5/4,6-pentahydroxycyclohexanone. The conversion of sequoyitol to the keto intermediate was catalyzed by a NAD-specific dehydrogenase activity, whereas the conversion of the keto to pinitol was catalyzed by a NADP-dependent dehydrogenase activity. In Trifolium incarnatum, both enzyme activities were detected in a partially purified protein fraction from leaves, however the authors were not able to distinguish between the possibilities of the two activities being reside in one protein or in two proteins.
